Organism: Homo sapiens

Complexes listed under this subunit:
- TNKS x4, [this subunit] x8 [PDB; PDB:5jhq]
- [this subunit] x2 [PDB; PDB:8cgp, PDB:4pj6, PDB:5mj6, PDB:4p8q, PDB:7zyf, PDB:8p0i, PDB:6ydx, PDB:4z7i]

Subunit: LNPEP